ATF2 (Homo sapiens): relations recorded in PhosphoSitePlus

ATF2 has its phosphorylation controlled by ATM [PMID 15916964]; CDK2 [PMID 18669648, 18847512, 20068231, 21712546, 22617229, 23749302 and 5 more]; MAPK1 [PMID 7535770, 7737129, 7737130, 7824938, 10777545, 10821277 and 63 more]; MAPK11 [PMID 7535770, 7737129, 7737130, 7824938, 7839144, 10085140 and 80 more]; MAPK12 [PMID 7535770, 7737129, 7737130, 7824938, 9317150, 9670022 and 70 more]; MAPK14 [PMID 7535770, 7737129, 7737130, 7824938, 7839144, 9763608 and 84 more]; MAPK3 [PMID 7535770, 7737129, 7737130, 7824938, 10777545, 10821277 and 66 more]; MAPK8 [PMID 7535770, 7737129, 7737130, 7824938, 9169478, 9317150 and 81 more]; MAPK9 [PMID 7535770, 7737129, 7737130, 7824938, 7839144, 9317150 and 82 more]; PLK3 [PMID 7535770, 7737129, 7737130, 7824938, 10777545, 10821277 and 64 more]; PRKCA [PMID 9436983, 19176525]; PRKCB [PMID 19176525]; PRKCE [PMID 22304920, 26645581]; VRK1 [PMID 1661585, 10909971, 15105425, 21712546, 21983960, 22322096 and 7 more].
ATF2 has its state changed by MAPK1 [PMID 7535770, 7737129, 7737130, 7824938, 10777545, 10821277 and 63 more]; MAPK3 [PMID 7535770, 7737129, 7737130, 7824938, 10777545, 10821277 and 66 more].